icariside I
Homo sapiens, Comparative Toxicogenomics Database, MeSH C526898

Effects on cell and tissue processes:
- icariside I results in decreased cellular metabolic process, in Hep G2 Cells (PMID 31629066)
- icariside I results in decreased cellular metabolic process, in Hepatocytes, Cell Line (PMID 31629066)
- icariside I affects glutathione biosynthetic process, in Hep G2 Cells (PMID 31629066)
- icariside I affects glutathione biosynthetic process, in Hepatocytes, Cell Line (PMID 31629066)
- [icariside I affects glutathione biosynthetic process] which results in decreased abundance of Glutathione, in Hep G2 Cells (PMID 31629066)
- [icariside I affects glutathione biosynthetic process] which results in decreased abundance of Glutathione, in Hepatocytes, Cell Line (PMID 31629066)
- icariside I results in increased lactate dehydrogenase activity, in Hepatocytes, Cell Line (PMID 31629066)
- icariside I results in increased L-aspartate:2-oxoglutarate aminotransferase activity, in Hepatocytes, Cell Line (PMID 31629066)
- icariside I affects lipid catabolic process, in Hep G2 Cells (PMID 31629066)
- icariside I affects lipid catabolic process, in Hepatocytes, Cell Line (PMID 31629066)
- [icariside I affects lipid catabolic process] which results in increased abundance of Malondialdehyde, in Hep G2 Cells (PMID 31629066)
- [icariside I affects lipid catabolic process] which results in increased abundance of Malondialdehyde, in Hepatocytes, Cell Line (PMID 31629066)
- icariside I affects reactive oxygen species metabolic process, in Hepatocytes, Cell Line, Intracellular Space (PMID 31629066)
- icariside I affects reactive oxygen species metabolic process, in Hep G2 Cells, Intracellular Space (PMID 31629066)
- [icariside I affects reactive oxygen species metabolic process] which results in increased abundance of Reactive Oxygen Species, in Hepatocytes, Cell Line, Intracellular Space (PMID 31629066)
- [icariside I affects reactive oxygen species metabolic process] which results in increased abundance of Reactive Oxygen Species, in Hep G2 Cells, Intracellular Space (PMID 31629066)
